RHEA:37491: 4-coumaroyl-homoserine lactone synthase

Enzyme classification: EC 2.3.1.229, 4-coumaroyl-homoserine lactone synthase
Equation: 4-coumaroyl-CoA + S-adenosyl-L-methionine = N-(4-coumaroyl)-L-homoserine lactone + S-methyl-5'-thioadenosine + CoA + H(+)
Participants:
- 4-coumaroyl-CoA [4-coumaroyl-CoA(4−)]: CHEBI:57355; formula C30H38N7O18P3S, charge -4; SMILES CC(C)(COP(=O)([O-])OP(=O)([O-])OC[C@H]1O[C@@H](n2cnc3c(N)ncnc32)[C@H](O)[C@@H]1OP(=O)([O-])[O-])[C@@H](O)C(=O)NCCC(=O)NCCSC(=O)C=Cc1ccc(O)cc1
- S-adenosyl-L-methionine [S-adenosyl-L-methionine zwitterion]: CHEBI:59789; formula C15H23N6O5S, charge 1; SMILES C[S+](CC[C@H]([NH3+])C(=O)[O-])C[C@H]1O[C@@H](n2cnc3c(N)ncnc32)[C@H](O)[C@@H]1O
- N-(4-coumaroyl)-L-homoserine lactone: CHEBI:74974; formula C13H13NO4, charge 0; SMILES O=C(C=Cc1ccc(O)cc1)N[C@H]1CCOC1=O
- S-methyl-5'-thioadenosine [5'-S-methyl-5'-thioadenosine]: CHEBI:17509; formula C11H15N5O3S, charge 0; SMILES CSC[C@H]1O[C@@H](n2cnc3c(N)ncnc32)[C@H](O)[C@@H]1O
- CoA [coenzyme A(4−)]: CHEBI:57287; formula C21H32N7O16P3S, charge -4; SMILES CC(C)(COP(=O)([O-])OP(=O)([O-])OC[C@H]1O[C@@H](n2cnc3c(N)ncnc32)[C@H](O)[C@@H]1OP(=O)([O-])[O-])[C@@H](O)C(=O)NCCC(=O)NCCS
- H(+) [hydron]: CHEBI:15378; formula H, charge 1; SMILES [H+]
Reaction SMILES (left to right): CC(C)(COP(=O)([O-])OP(=O)([O-])OC[C@H]1O[C@@H](N2C=NC3=C2N=CN=C3N)[C@H](O)[C@@H]1OP(=O)([O-])[O-])[C@@H](O)C(=O)NCCC(=O)NCCSC(=O)C=CC1=CC=C(O)C=C1.C[S+](CC[C@H]([NH3+])C(=O)[O-])C[C@H]1O[C@@H](N2C=NC3=C2N=CN=C3N)[C@H](O)[C@@H]1O>>O=C(C=CC1=CC=C(O)C=C1)N[C@H]1CCOC1=O.CSC[C@H]1O[C@@H](N2C=NC3=C2N=CN=C3N)[C@H](O)[C@@H]1O.CC(C)(COP(=O)([O-])OP(=O)([O-])OC[C@H]1O[C@@H](N2C=NC3=C2N=CN=C3N)[C@H](O)[C@@H]1OP(=O)([O-])[O-])[C@@H](O)C(=O)NCCC(=O)NCCS.[H+]
Status: approved, chemically balanced.
Cross-references: KEGG R10529; MetaCyc RXN-14719

Enzymes curated in Swiss-Prot (1 proteins, 1 organisms):
- Rhodopseudomonas palustris (strain ATCC BAA-98 / CGA009): rpaI, 4-coumaroyl-homoserine lactone synthase (Q6NCZ6; experimental; PMID:18563084)

Literature: PMID:18563084
